MRPL4 (Homo sapiens): relations recorded in Comparative Toxicogenomics Database
Gene-to-gene relations here were derived automatically, often by joining two papers through a shared chemical. They need not mean that one gene acts on the other.

MRPL4 has its expression controlled by NOG [PMID 27188386].
MRPL4 has its state changed by OGA.
MRPL4 is affected by (+)-catechin [PMID 24763279]; Copper [PMID 20971185]; Selenium [PMID 19244175]; Vitamin E [PMID 19244175]; acrolein [PMID 32699268]; all-trans-retinoic acid [PMID 33167477]; alpha-pinene [PMID 32699268]; beauvericin [PMID 29203277]; benzo[a]pyrene [PMID 27901495]; butan-1-ol [PMID 29432896]; caffeine [PMID 35688186]; cisplatin [PMID 27594783]; copper(II) chloride [PMID 17211630]; dorsomorphin [PMID 27188386]; enzyme inhibitor [PMID 23301498]; hydrogen peroxide [PMID 18951874]; ivermectin [PMID 32959892]; lipopolysaccharide [PMID 31059760]; mercury dibromide [PMID 27188386]; methotrexate [PMID 24449571]; methyl methanesulfonate [PMID 23649840]; ozone [PMID 32699268]; paracetamol [PMID 21420995, 25704631, 26690555, 31059760]; perfluorooctanoic acid [PMID 26879310]; phenylmercury acetate [PMID 26272509, 27188386].
MRPL4 is affected by ribonucleotide; sodium arsenite [PMID 29361514, 34032870]; volatile organic compound [PMID 32699268].